Relations of Homo sapiens GRAMD4 in Comparative Toxicogenomics Database, through Pathway Commons
This database curates links between chemicals and genes. Its gene-to-gene pairs are inferred by rule, often only because both genes are linked to the same chemical, so the cited papers may not show a direct effect.

GRAMD4 has its expression controlled by TP73 [PMID 21127500].
GRAMD4 is affected by 2-methylcholine [PMID 21179406]; 4,4'-sulfonyldiphenol [PMID 31601247]; 5-fluorouracil [PMID 21127500]; Aflatoxin B2 alpha [PMID 30157460]; Arsenic [PMID 25304211]; FR900359 [PMID 37730182]; N(alpha)-methyl-L-tryptophan [PMID 31054353]; S-(1,2-dichlorovinyl)-L-cysteine [PMID 35811015]; atrazine [PMID 22378314, 25929836]; benzo[a]pyrene [PMID 20106945, 27901495]; benzo[a]pyrene diol epoxide I [PMID 26238291]; bisphenol A [PMID 23798566, 25047013, 29275510, 32145629, 32156529]; butanal [PMID 26079696]; calcitriol [PMID 16002434]; cisplatin [PMID 21127500, 27392435, 27594783]; disodium selenite [PMID 18175754]; doxorubicin [PMID 29803840]; fulvestrant [PMID 31601247]; lipopolysaccharide [PMID 35811015]; malathion [PMID 32069766]; silicon dioxide [PMID 25895662]; sodium arsenite [PMID 34032870]; trichostatin A [PMID 24935251]; tunicamycin [PMID 22378314]; valproic acid [PMID 17292431, 24935251, 25979313, 29154799].
GRAMD4 is in a complex with TP73.